MNXR145638: glycogen phosphorylase

Reaction: maltopentaose (MNXM1092277) + D-glucopyranose 1-phosphate (MNXM1364212) = maltohexaose (MNXM728029) + phosphate (MNXM9)
Mass and charge balanced.
Compounds:
- maltopentaose (MNXM1092277; chebi:62006), C30H52O26, charge 0, SMILES O=C[C@H](O)[C@@H](O)[C@H](O[C@H]1O[C@H](CO)[C@@H](O[C@H]2O[C@H](CO)[C@@H](O[C@H]3O[C@H](CO)[C@@H](O[C@H]4O[C@H](CO)[C@@H](O)[C@H](O)[C@H]4O)[C@H](O)[C@H]3O)[C@H](O)[C@H]2O)[C@H](O)[C@H]1O)[C@H](O)CO
- D-glucopyranose 1-phosphate (MNXM1364212; chebi:57629), C6H11O9P, charge -2, SMILES O=P([O-])([O-])OC1O[C@H](CO)[C@@H](O)[C@H](O)[C@H]1O
- maltohexaose (MNXM728029; chebi:27445), C36H62O31, charge 0, SMILES O=C[C@H](O)[C@@H](O)[C@H](O[C@H]1O[C@H](CO)[C@@H](O[C@H]2O[C@H](CO)[C@@H](O[C@H]3O[C@H](CO)[C@@H](O[C@H]4O[C@H](CO)[C@@H](O[C@H]5O[C@H](CO)[C@@H](O)[C@H](O)[C@H]5O)[C@H](O)[C@H]4O)[C@H](O)[C@H]3O)[C@H](O)[C@H]2O)[C@H](O)[C@H]1O)[C@H](O)CO
- phosphate (MNXM9; chebi:43474), HO4P, charge -2, SMILES [H]OP(=O)([O-])[O-]
EC numbers: 2.4.1.1 (glycogen phosphorylase)

The same reaction in each source database:
- SABIO-RK 10080: Maltopentaose + Glucose 1-phosphate = Phosphate + Maltohexaose
